BVT116429
Mus musculus, Comparative Toxicogenomics Database, MeSH C530768

BVT116429 results in increased expression of protein:
- Adipoq (PMID 21786805)
